Organism: Borrelia burgdorferi 297
Source: CollecTF

Activated targets (1):
- Bbu297_B19: site TGGACTAATAAT at NC_018983.1:16863-16874, Beta-gal reporter assay, Consensus search, Site directed mutagenesis, PMID 15489451

Regulon: RpoS regulon
Regulator gene: O51712
